Relations of Homo sapiens MIR128-2 in Comparative Toxicogenomics Database, through Pathway Commons

MIR128-2 is affected by aflatoxin B1 [PMID 30157460]; benzo[a]pyrene [PMID 27901495]; progesterone [PMID 22950660].